Substituted amine (cpd03811) in ModelSEED biochemistry

formula H3NR, charge 1, mass 17.0; SMILES *[NH3+]

Synonyms: Amine; a substituted amine; substituted-amine

KEGG C00706, C06375; MetaCyc SUBSTITUTED-AMINE; BiGG nh3, nh4

Formed in:
- H2O + Phthalylamide <=> Phthalate + Substituted amine (rxn03503, EC 3.5.1.79)
- H2O + A-PHTHALYLAMIDE <=> Phthalate + Substituted amine (rxn18170, EC 3.5.1.79)
Consumed in:
- S-Adenosyl-L-methionine + Substituted amine <=> S-Adenosyl-homocysteine + H+ + Methylated amine (rxn39364)
- 3-phosphoadenylylsulfate + Substituted amine <=> Adenosine 3-5-bisphosphate + 2 H+ + Sulfamate (rxn39365)
- H2O + O2 + Substituted amine <=> NH3 + H2O2 + RCHO (rxn39613)